Organism: Dehalococcoides mccartyi (strain ATCC BAA-2100 / JCM 16839 / KCTC 5957 / BAV1)

Sub-pathway: alpha-ribazole from 5,6-dimethylbenzimidazole
Step 1 of 2: Nicotinate-nucleotide--dimethylbenzimidazole phosphoribosyltransferase, gene cobT (DehaBAV1_0626), UniProt A5FRG9, EC 2.4.2.21
  5,6-dimethylbenzimidazole + nicotinate beta-D-ribonucleotide = alpha-ribazole 5'-phosphate + nicotinate + H(+) [RHEA:11196]
  Function: Catalyzes the synthesis of alpha-ribazole-5'-phosphate from nicotinate mononucleotide (NAMN) and 5,6-dimethylbenzimidazole (DMB).
  Evidence for the pathway: by sequence model

Pathway: alpha-ribazole biosynthesis (nucleoside biosynthesis) in Dehalococcoides mccartyi (strain ATCC BAA-2100 / JCM 16839 / KCTC 5957 / BAV1).
